CTP biosynthesis via de novo pathway in Roseobacter denitrificans (strain ATCC 33942 / OCh 114) (Erythrobacter sp. (strain OCh 114)) (Roseobacter denitrificans)

Class: Pyrimidine metabolism

Sub-pathway: UDP from UMP (UMPK route)
Step 1 of 1: Uridylate kinase, gene pyrH (RD1_2585), UniProt Q166F6, EC 2.7.4.22
  UMP + ATP = UDP + ADP [RHEA:24400]
  Regulation: Allosterically activated by GTP. Inhibited by UTP.
  Location: Cytoplasm
  Function: Catalyzes the reversible phosphorylation of UMP to UDP.
  Evidence for the pathway: by sequence model

Sub-pathway: CTP from UDP
Step 2 of 2: CTP synthase, gene pyrG (RD1_1906), UniProt Q168S7, EC 6.3.4.2
  UTP + L-glutamine + ATP + H2O = CTP + L-glutamate + ADP + phosphate + 2 H(+) [RHEA:26426]
  L-glutamine + H2O = L-glutamate + NH4(+) [RHEA:15889]
  UTP + NH4(+) + ATP = CTP + ADP + phosphate + 2 H(+) [RHEA:16597]
  Regulation: Allosterically activated by GTP, when glutamine is the substrate; GTP has no effect on the reaction when ammonia is the substrate. The allosteric effector GTP functions by stabilizing the protein conformation that binds the tetrahedral intermediate(s) formed during glutamine hydrolysis. Inhibited by the product CTP, via allosteric rather than competitive inhibition.
  Evidence for the pathway: by sequence model
